Ortholog: ubiquitin carboxyl-terminal hydrolase 34
KEGG ortholog K11853
Symbol: USP34
EC: 3.4.19.12

Functional classification
  KEGG Orthology (KO) > Brite Hierarchies > Protein families: metabolism > Peptidases and inhibitors
  KEGG Orthology (KO) > Brite Hierarchies > Protein families: genetic information processing > Ubiquitin system
  Enzymes > 3. Hydrolases > 3.4  Acting on peptide bonds (peptidases) > 3.4.19  Omega peptidases > 3.4.19.12  ubiquitinyl hydrolase 1
  Peptidases and inhibitors > Cysteine peptidases > Family C19: ubiquitin-specific protease family
  Ubiquitin system > Deubiquitinating enzyme (DUB) > Ubiquitin-specific proteases (UBPs) > UBP/USP

Genes in model organisms
  Homo sapiens (human): USP34
  Mus musculus (house mouse): Usp34
  Drosophila melanogaster (fruit fly): puf
  Rattus norvegicus (rat): Usp34
  Danio rerio (zebrafish): usp34

Cross-references
  GO: 0004843

References
  Lui TT et al. The ubiquitin-specific protease USP34 regulates axin stability and Wnt/beta-catenin signaling. Mol Cell Biol 31:2053-65 (2011) PMID:21383061
